# HssR regulon

Organism: Staphylococcus saprophyticus subsp. saprophyticus ATCC 15305
Source: RegPrecise 3
Regulator type: Transcription factor
Regulation mode: activator
Size: 2 genes in 1 operons
Method: comparative genomics reconstruction; positions are relative to the first gene's start codon

Regulated operons:
Operon hrtB-hrtA
  Site: GTTCATATT-(2)-GTTCACATT at -67 (score 9.7)
  hrtB (SSP0542): heme ABC transporter, permease protein
  hrtA (SSP0543): heme ABC transporter, ATP-binding protein

Biological process: Heme efflux
Effector: HssS, sensor histidine kinase (heme)
Regulator family: OmpR
Regulator locus tag: SSP0541
Regulog: HssR - Staphylococcaceae
